Pathway figure: Diverse Actions of Estradiol on Anorexigenic and Orexigenic Hypothalamic Arcuate Neurons
Paper: Diverse Actions of Estradiol on Anorexigenic and Orexigenic Hypothalamic Arcuate Neurons. Todd L. Stincic, et al. Horm Behav. 2018 Aug;104:146-155. PMC6196116, F1

Caption: Schematic overview of the E2-mediated modulation of Gαi,o-coupled GABAB receptors via a membrane-associated receptor (mER) in hypothalamic POMC nerve terminals. E2 binds to a mER that is Gαq-coupled to activate phospholipase C and catalyzes the hydrolysis of membrane-bound phosphatidylinositol 4,5-biphosphate (PIP2) to inositol 1,4,5 triphosphate (IP3) and diacylglycerol (DAG). Calcium is released from intracellular stores (endoplasmic reticulum) by IP3, and DAG activates protein kinase C Δ (PKCΔ). Through phosphorylation, adenylyl cyclase VII (AC VII) activity is upregulated by PKC. The generation of cAMP activates PKA, which can uncouple (dashed line) GABAB receptors from their signaling pathway through phosphorylation of a downstream effector molecule (e.g., G protein-coupled, inwardly rectifying K+, GIRK, channels). Together, elevated intracellular Ca2+ and attenuation of GABAB-mediated inhibition will facilitate the release of multiple neurotransmitters—GABA, glutamate, β-endorphin and α-melanocyte stimulating hormone (α-MSH)—from POMC neurons.
